# ACD mutation
KEGG variant 65057v1, Homo sapiens
Type: Loss of function
Gene: ACD  ACD shelterin complex subunit and telomerase recruitment factor

Variations:
- mutations; OmimVar: 609377

Networks:
- Telomere length regulation (nt06510)

Diseases:
- Dyskeratosis congenita (H00507)

References:
- Guo Y et al. Inherited bone marrow failure associated with germline mutation of ACD, the gene encoding telomere protein TPP1. Blood 124:2767-74 (2014) doi:10.1182/blood-2014-08-596445
